superpathway of anthocyanin biosynthesis (from delphinidin 3-O-glucoside)

Organisms with evidence: Ipomoea purpurea, Ipomoea nil, Perilla frutescens, Gentiana triflora, Clitoria ternatea
Source: PlantCyc 17.0

Steps:
1. UDP-α-D-glucose + delphinidin-3-O-β-D-glucoside => delphinidin 3-O-sophoroside + UDP (EC 2.4.1; RXN-8178)
   enzyme: anthocyanidin 3-O-glucoside 2''-O-glucosyltransferase [Ipomoea purpurea], encoded by Ip3GGT
   enzyme: anthocyanidin 3-O-glucoside 2''-O-glucosyltransferase [Ipomoea nil], encoded by Dusky
[gentiodelphin biosynthesis]
2. UDP-α-D-glucose + delphinidin-3-O-β-D-glucoside => delphinidin 3,5-di-O-β-D-glucoside + UDP (EC 2.4.1.298; RXN-8228)
   enzyme: anthocyanin 5-O-glucosyltransferase [Perilla frutescens], encoded by PF3R4; inhibited by p-chloromercuribenzoate
   enzyme: delphinidin 5-O-glucosyltrtansferase [Gentiana triflora], encoded by 5GT7; evidence: PMID 18375606. Note: The activity of an anthocyanidin 5-O-glucosyltransferase was detected in crude petal protein extracts from Gentiana triflora converting anthocyanidin 3-O-glucoside into anthocyanidin 3,5-diglucoside. Using degenerate primers of 5-O-glucosyltransferases of other plant species the cDNA encoding the anthocyanidin 5-O-glucosyltransferase (5GT7) was cloned from petals of Gentiana triflora. The highest activity of the unpurified anthocyanidin 5-O-glucosyltransferase and the highest expression of the 5GT7 coincided and was found in the flower developmental stage 3 (anthesis). The Gentiana cDNA was recombinant expressed in Escherichia coli as a maltose-binding protein (MBP) and biochemically characterized. The 5GT7 accepted delphinidin-3-O-β-D-glucoside (100% relative activity) as the best substrate forming delphinidin 3,5-di-O-β-D-glucoside but catalyzed also the 5-O-glucosylation of cyanidin-3-O-β-D-glucoside (66% relative activity) and pelargonidin-3-O-β-D-glucoside (45% relative activity) indicating of being able to form gentiocyanin as found in other Gentiana species. The in vivo activity of 5GT7 was confirmed after transferring the gene into tobacco accumulating typically cyanidin-3-O-rutinoside. The transgenic tobacco was able to produce the 5-O-glucosylated cyanidin-3-O-rutinoside-5-O-β-D-glucoside normally not found in this plant and, as a result, displayed a slightly deeper pink color than the wild type.
3. delphinidin 3,5-di-O-β-D-glucoside + (E)-caffeoyl-CoA => delphinidin 3-O-glucosyl-5-O-caffeoylglucoside + coenzyme A (EC 2.3.1.153; RXN-8233)
   enzyme: anthocyanin 5-aromatic acyltransferase [Gentiana triflora], encoded by pGAT4; activated by Mn2+, Zn2+; inhibited by p-chloromercuribenzoate; evidence: PMID 9881162, 9363752. Note: The cDNA encoding the 5-aromatic acyltransferase (5-AT) has been isolated from petals of Gentiana triflora. The 5-AT attaches aromatic acyl residues such as caffeic acid and p-coumaric acid to the anthocyanin 5-O-glucoside. The molecular function of the enzyme was confirmed by heterologous expression in both E. coli and yeast. The enzyme was purified to homogeneity and characterized biochemically showing strict specificity for the 5-position but not for any other position of the anthocyanin molecule. However, the 5-AT expressed a broader substrate specificity accepting both delphinidin- and cyanidin-3,5-diglucoside which seems to be a common feature among acyltransferases. The 5-aromatic acyltransferase has been exclusively located to the cytosol of the outer epidermal cells of petals being temporally regulated during flower expression in accordance with other genes involved in anthocyanin biosynthesis.
4. UDP-α-D-glucose + delphinidin 3-O-glucosyl-5-O-caffeoylglucoside => H+ + albireodelphin + UDP (EC 2.4.1.298; RXN-8234)
   enzyme: anthocyanin 3'-glucosyltransferase [Gentiana triflora], encoded by 3'GT; activated by Al3+, Co2+; inhibited by UDP (competitive); evidence: PMID 12857844. Note: The cDNA encoding anthocyanin 3'-O-glucosyltransferase (3'GT) was isolated from petals of Gentiana triflora. The enzyme was recombinant expressed in E. coli and its molecular function confirmed. In addition the enzyme was expressed in Petunia. The Petunia transformants accumulated the expected delphinidin 3,5,3'-triglucoside but did not show a noticeable color change compared with the wild type. The 3'GT only accepted substrates with 3',4',5'-hydroxylation pattern including delphinidin 3-O-glucoyl-5-O-caffeoylglucoside indicating the existence of an metabolic net for the formation of gentiodelphin with regard to acylation and glucosylation succession. However, delphinidin 3,5-diglucoside was the preferred substrate in comparison to delphinidin 3-O-glucoyl-5-O-caffeoylglucoside (51% relative activity). The overall structure of the anthocyanin was important for the acceptance as a substrate since delphinidin and delphinidin 3-glucoside were only poor substrates in vitro possibly not being used at all in vivo. That finding signifies that the glucosylation pattern of delphinidin follows the order 3-O, 5-O, 3'-O-glucosylation. The enzyme was highly specific for UDP-glucose as donor and was competitively inhibited by UDP (Ki = 760 uM). The 3'GT was mostly expressed during flower development in petals (but not in fully opened flowers).
5. UDP-α-D-glucose + delphinidin 3,5-di-O-β-D-glucoside => H+ + delphinidin 3,3',5-tri-O-β-D-glucoside + UDP (EC 2.4.1.238; RXN-8231)
   enzyme: anthocyanin 3'-glucosyltransferase [Gentiana triflora], encoded by 3'GT; activated by Al3+, Co2+; inhibited by UDP (competitive); evidence: PMID 12857844. Note: The cDNA encoding anthocyanin 3'-O-glucosyltransferase (3'GT) was isolated from petals of Gentiana triflora. The enzyme was recombinant expressed in E. coli and its molecular function confirmed. In addition the enzyme was expressed in Petunia. The Petunia transformants accumulated the expected delphinidin 3,5,3'-triglucoside but did not show a noticeable color change compared with the wild type. The 3'GT only accepted substrates with 3',4',5'-hydroxylation pattern including delphinidin 3-O-glucoyl-5-O-caffeoylglucoside indicating the existence of an metabolic net for the formation of gentiodelphin with regard to acylation and glucosylation succession. However, delphinidin 3,5-diglucoside was the preferred substrate in comparison to delphinidin 3-O-glucoyl-5-O-caffeoylglucoside (51% relative activity). The overall structure of the anthocyanin was important for the acceptance as a substrate since delphinidin and delphinidin 3-glucoside were only poor substrates in vitro possibly not being used at all in vivo. That finding signifies that the glucosylation pattern of delphinidin follows the order 3-O, 5-O, 3'-O-glucosylation. The enzyme was highly specific for UDP-glucose as donor and was competitively inhibited by UDP (Ki = 760 uM). The 3'GT was mostly expressed during flower development in petals (but not in fully opened flowers).
   follows step 2
6. delphinidin 3,3',5-tri-O-β-D-glucoside + (E)-caffeoyl-CoA => albireodelphin + coenzyme A (EC 2.3.1; RXN-8232)
   enzyme: anthocyanin 5-aromatic acyltransferase [Gentiana triflora], encoded by pGAT4; activated by Mn2+, Zn2+; inhibited by p-chloromercuribenzoate; evidence: PMID 9881162, 9363752. Note: The cDNA encoding the 5-aromatic acyltransferase (5-AT) has been isolated from petals of Gentiana triflora. The 5-AT attaches aromatic acyl residues such as caffeic acid and p-coumaric acid to the anthocyanin 5-O-glucoside. The molecular function of the enzyme was confirmed by heterologous expression in both E. coli and yeast. The enzyme was purified to homogeneity and characterized biochemically showing strict specificity for the 5-position but not for any other position of the anthocyanin molecule. However, the 5-AT expressed a broader substrate specificity accepting both delphinidin- and cyanidin-3,5-diglucoside which seems to be a common feature among acyltransferases. The 5-aromatic acyltransferase has been exclusively located to the cytosol of the outer epidermal cells of petals being temporally regulated during flower expression in accordance with other genes involved in anthocyanin biosynthesis.
7. albireodelphin + (E)-caffeoyl-CoA => gentiodelphin + coenzyme A (EC 2.3.1; RXN-8235)
   no enzyme is linked to this step in the database
   follows step 4
[ternatin C5 biosynthesis]
8. delphinidin-3-O-β-D-glucoside + malonyl-CoA => delphinidin 3-O-(6''-O-malonyl)-β-D-glucoside + coenzyme A (EC 2.3.1.171; RXN-8206)
   enzyme: delphinidin 3-O-glucoside 6"-O-malonyltransferase [Chrysanthemum x morifolium], encoded by 3MaT2. Note: Utilizing a homology-based strategy with the highly conserved motifs 2 and 3 of the versatile acyltransferase family (VAT) the screen of a Chrysanthemum petals cDNA library resulted in the identification of a cDNA encoding for a cyanidin 3-O-glucoside 6"-O-malonyltransferase (3MaT2) of Dendrathema x morifolium. The gene was recombinant expressed in E. coli, purified to homogeneity and biochemically characterized. The recombinant protein was able to convert cyanidin-3-O-β-D-glucoside to cyanidin 3-O-(6"-O-malonyl)-β-glucoside utilizing malonyl-CoA as acyl donor. However 3MaT2 was also able to use delphinidin-3-O-β-D-glucoside and pelargonidin-3-O-β-D-glucoside as acyl acceptor (see delphinidin-3-O-β-D-glucoside + malonyl-CoA → delphinidin 3-O-(6''-O-malonyl)-β-glucoside + coenzyme A and pelargonidin-3-O-β-D-glucoside + malonyl-CoA → pelargonidin-3-O-(6"-O-malonyl-β-D-glucoside) + coenzyme A). The 3MaT2 had high sequence homology (89%) with a second malonyltransferase identified in Dendrathema x morifolium, i.e. 3MAT1 but exhibited different enzyme activities because it could also catalyze the consecutive second malonylation acting as anthocyanidin 3-O-glucoside 3",6"-dimalonyltransferase and forming cyanidin 3-O-(3'',6''-O-dimalonyl-β-glucopyranoside) in the process.
   enzyme: anthocyanin 3-O-β-glucoside-6''-O-malonyltransferase [Clitoria ternatea], gene not recorded
   enzyme: delphnidin 3-O-glucoside 6"-O-malonyltransferase [Chrysanthemum x morifolium], encoded by 3MaT1. Note: Utilizing a homology-based strategy with the highly conserved motifs 2 and 3 of the versatile acyltransferase family (VAT) the screen of a Chrysanthemum petals cDNA library resulted in the identification of a cDNA encoding for a cyanidin 3-O-glucoside 6"-O-malonyltransferase (3MaT1) of Dendrathema x morifolium. The gene was recombinant expressed in E. coli, purified to homogeneity and biochemically characterized. Both the recombinant protein and the crude extract from Chrysanthemum petals were able to convert cyanidin-3-O-β-D-glucoside to cyanidin 3-O-(6"-O-malonyl)-β-glucoside utilizing malonyl-CoA as acyl donor. However 3MaT1 was also able to use delphinidin-3-O-β-D-glucoside and pelargonidin-3-O-β-D-glucoside as acyl acceptor (see delphinidin-3-O-β-D-glucoside + malonyl-CoA → delphinidin 3-O-(6''-O-malonyl)-β-glucoside + coenzyme A and pelargonidin-3-O-β-D-glucoside + malonyl-CoA → pelargonidin-3-O-(6"-O-malonyl-β-D-glucoside) + coenzyme A). The 3MaT1 had high sequence homology (89%) with a second malonyltransferase identified in Dendrathema x morifolium, i.e. 3MAT2 but exhibited exclusively anthocyanidin 3-O-6"-monomalonyltransferase activity.
9. UDP-α-D-glucose + delphinidin 3-O-(6''-O-malonyl)-β-D-glucoside => delphinidin-3-O-(6''-O-malonyl)-β-glucoside-3'-O-β-glucoside + UDP + H+ (EC 2.4.1.249; RXN-8208)
   enzyme: anthocyanin 3'-O-glucosyltransferase [Clitoria ternatea], gene not recorded
10. UDP-α-D-glucose + delphinidin-3-O-(6''-O-malonyl)-β-glucoside-3'-O-β-glucoside => ternatin C5 + UDP + H+ (EC 2.4.1.249; RXN-8209)
   enzyme: anthocyanin 5'-O-glucosyltransferase [Clitoria ternatea], gene not recorded

Genes (8): Ip3GGT, Dusky, PF3R4, 5GT7, pGAT4, 3'GT, 3MaT2, 3MaT1

Identifier: PWY-5310
Pathway class: Anthocyanin Biosynthesis
Sub-pathways: gentiodelphin biosynthesis; ternatin C5 biosynthesis
Linked pathways: delphinidin-3-O-β-D-glucoside -> anthocyanin biosynthesis (delphinidin 3-O-glucoside)
Expected taxonomic range: Magnoliopsida
References: PMID 8991946, 12482461, 15842621, 9881162, 12857844, 9363752

Summary:
General background: The superpathway of anthocyanin biosynthesis that originates from delphinidin 3-O-glucoside comprises the formation of compounds such as ternatin C5, anthocyanidin sophoroside and gentiodelphin. Those anthocyanins are usually very stable pigments contributing to a wide variation of flower colors in different species. Ternatins are a group of 15 polyacetylated delphinidin glucosides that confer blue color to the petals of butterfly pea (Clitoria ternatea). The general structure of ternatins consists of malonylated delphinidin 3,3',5'-triglucosides having 3',5'-side chains with alternating D-glucose and p-coumaric acid units of varying lengths [PMID 8991946] [PMID 12482461]. Antocyanidins often occur as sophoroside, i.e. a diglucoside that consists of glucose attached to the 2''-O-position of the 3-O-glucose moiety of anthocyanidins. The anthocyanidin that confers the bright blue color to Ipomoea nil (a member of the Convolvulacea) is a sophoroside that forms a complex with several caffeoyl residues, known as Wedding Bells Anthocyanin (WBA). Reddish-brown flowers of dusky mutants of Ipomoea nil contain Heavenly Blue Antocyanin (HBA) representing the most favorite flower hue for Japanese floriculturists [PMID 15842621]. Gentiodelphin, i.e. delphinidin 3-O-glucosyl-5-O-caffeoylglucoside-3'-O-caffeoylglucoside found in the genus Gentiana is a unusual stable anthocyanin conferring deep blue flower colors to this species. The stability of this compound has been proposed as an effect of the intramolecular stacking of acyl residues attached to the opposite sides of the A and B-ring sandwiching the corresponding anthocyanidin. About the pathways: Ternatin C5 The simplest ternatin is ternatin C5 that is the starting point for the formation of the most complex ternatin, i.e. ternatin A1 and its intermediates. The characteristic glucosylation pattern of ternatins, the 3,3',5'-triglucosylated delphinidin is formed by the catalytic activity of 3' and 5'-position specific glucosyltransferases thought to be involved in the early biosynthetic pathway of ternatins following the 6''-O</i<-malonysation of the delphinidin 3-O-glucoside. Anthocyanin sophoroside The crucial step in the formation of anthocyanidin sophoroside as precursors for HBA and WBA in Ipomoea is catalyzed by the anthocyanidin 3-O-glucoside 2-O''-glucosyltransferase (3GGT). The enzyme adds glucose to anthocyanidin 3-glucosides at the 2''-O-position of the glucose moiety forming the corresponding sophorosides. Although the enzyme accepts all three major anthocyanidin 3-O-glucoside, anthocyanidin 3,5-diglucoside are not suitable substrates for the 3GGT [PMID 15842621]. Gentiodelphin The first committed step in the gentiodelphin biosynthesis is the 5-O-glucosylation of delphinidin 3-O-glucoside. The next steps that further decorate delphinidin 3,5-glucoside with caffeic acid and glucose are proposed to constitute a metabolic grid in the biosynthetic route towards gentiodelphin. Both possible routes, i.e. 3'-O-glucosylation followed by the aromatic 5-O-acylation or vice versa are displayed and thought to be present in Gentiana [PMID 9881162] [PMID 12857844]. The glucosyltransferases involved in the biosynthesis of gentiodelphin are highly position specific and follow a defined order which is the 3-O-glucosylation followed by the 5-O-glucosylation and the subsequent 3'-O-glucosylation of the delphinidin backbone [PMID 12857844]. The 5-aromatic acyltransferase [PMID 9363752] [PMID 9881162] can only acylate the 5-O-glucoside but not the 3, 7 or 3' positions of anthocyanins.
